mucolactone (cpd16737) in ModelSEED biochemistry

formula C6H5O4, charge -1, mass 141.0

BiGG mucl

Formed in:
- H+ + cis,cis-Muconate <=> mucolactone (rxn12678, EC 5.5.1.1)
Consumed in:
- mucolactone <=> H+ + 3-oxoadipate-enol-lactone (rxn12679, EC 5.3.3.4)